(3R)-hydroxy fatty acyl-CoAs

SwissLipids class SLM:000000851.
Parent class: Fatty acyl-CoAs
Formula: C24H35N7O18P3SR
SMILES: CC(C)(COP([O-])(=O)OP([O-])(=O)OC[C@H]1O[C@H]([C@H](O)[C@@H]1OP([O-])([O-])=O)n1cnc2c(N)ncnc12)[C@@H](O)C(=O)NCCC(=O)NCCSC(=O)C[C@H](O)[*]
ChEBI: CHEBI:57319
Lipid structures in the class: 46
PMIDs: 19571038, 25203508